One subsystem of iEcDH1_1363, a genome-scale metabolic model of Escherichia coli DH1: 1 reaction.
The model file names no subsystems; reactions are grouped by the subsystem or pathway that their identifiers have in BiGG, VMH, KEGG or MetaCyc, so a group may be only a fragment of its pathway.

Boundary reactions, extracellular space, closed by default: Chitobiose.

Subsystem: chitin derivatives degradation